Possible Homo sapiens genes, matched automatically to the figure's text: TNF, REST, UQCRFS1, RIPK1, RALBP1, KRR1, RIPK3, MPRIP

Caption: Schematic diagram of the hypothesis indicating that platelets participate in the pathology of ischemic stroke. Ischemic stroke leads to astrogliosis in the cerebral cortex, while AP-1 transcriptionally upregulates TNF-α, and TNF-α released by activated astrocytes induces high platelet reactivity through the RIP1/RIP3/AKT pathway. These platelets eventually invade and accumulate in the ischemic area, which aggravates the pathological progression of ischemic stroke
Paper: Astrocyte-Derived TNF-α-Activated Platelets Promote Cerebral Ischemia/Reperfusion Injury by Regulating the RIP1/RIP3/AKT Signaling Pathway. Wei Li, et al. Mol Neurobiol. 2022;59(9):5734-5749. PMC9395439, F10
Pathway figure: Astrocyte-Derived TNF-Alpha-Activated Platelets Promote Cerebral Ischemia/Reperfusion Injury by Regulating the RIP1/RIP3/AKT Signaling Pathway
